Candidate Homo sapiens genes, from OCR of the figure and alias matching: TRPV2, OXTR, EGFR, NPY5R, EEF2

Caption: Activation of the OXT receptor (OXTR) elevates — via the Gβ/γ protein subunit — extracellular Ca2+ influx via incorporation of TRPV2 Ca2+ channels into the cellular membrane and subsequent activation of Ca2+-dependent cascades (PKC, CaMKI, II, IV). OXTR activation via its G-protein αq subunit also leads to transactivation of EGFR and subsequent activation of the MAPK pathway via MEK1/2. The signaling cascades converge on downstream regulation of transcriptions factors, such as MEF2, CREB, and its cofactor CRTC3 and, consequently, modulate neuronal gene expression. Central infusion OXT resulted in 157 up- and 204 downregulated genes identified in rat PVN tissue punches (Affymetrix microarray [] GEO dataset). Moreover, through activation of PKC and MEK1/2, OXT regulates eEF2 activity to promote protein de novo synthesis, e.g., synthesis of the NPY5R. Ca2+ calcium, TRPV2 transient receptor potential cation channels of vanilloid type 2, EGFR epidermal growth factor receptor, CaMK calcium/calmodulin-dependent kinase, PKC protein kinase C, MAPK mitogen-activated protein kinase pathway, MEK mitogen-activated protein kinase kinase, CRTC cyclic AMP-regulated transcriptional coactivators, CREB cyclic AMP responsive element binding protein, MEF2 myocyte enhancer factor 2, EF2 eukaryotic elongation factor 2, NPY5R neuropeptide Y 5 receptor. Adapted with allowance from [, ].
Paper: Brain oxytocin: how puzzle stones from animal studies translate into psychiatry. Valery Grinevich, et al. Mol Psychiatry. 2020 Jun 8 :1-15. PMC7278240, F3
Pathway figure: Brain oxytocin: how puzzle stones from animal studies translate into psychiatry
